Curated chemical-gene interactions, Comparative Toxicogenomics Database
Organism: Sinohyriopsis cumingii

The compound affects the expression of mRNA:
- ATP5F1A, ATP6, COB, COX1, COX2, CYTB, EEF1A1L1, GH18, MYC, ND2, NPC2, PGLYRP1, PGRP-S3, PSMB4, SLIT2, SLPI (PMID 20957730)

Compound: cyanoginosin LR (MeSH C057862)
